4-aminobutyrate transaminase (EC 2.6.1.19): catalytic mechanism

4-aminobutyrate aminotransferase is a class III pyridoxal-phosphate-dependent aminotransferase. The enzyme catalyses the conversion of 4-aminobutanoate and 2-oxoglutarate into succinate semialdehyde and L-glutamate.
Reference protein: 4-aminobutyrate aminotransferase, mitochondrial, ABAT (P80147) of Sus scrofa (Pig)
Reaction: gamma-aminobutyric acid zwitterion (CHEBI:59888) + 2-oxoglutarate(2-) (CHEBI:16810) => L-glutamate(1-) (CHEBI:29985) + 4-oxobutanoate (CHEBI:57706)

Mechanism proposal 1 (rating 3 of 3): The catalytic mechanism of GABA-AT is usually divided into two parts. In the first half reaction, the natural substrate GABA is converted to succinic semialdehyde and it involves the conversion of PLP to pyridoxamine phosphate (PMP). The PMP molecule in the active site is then bound to the enzyme again during the second half reaction.
Step 1. 
References: Structures of gamma-aminobutyric acid (GABA) aminotransferase, a pyridoxal 5'-phosphate, and [2Fe-2S] cluster-containing enzyme, complexed with gamma-ethynyl-GABA and with the antiepilepsy drug vigabatrin. (PMID:14534310); Molecular dynamics simulations of apo, holo, and inactivator bound GABA-at reveal the role of active site residues in PLP dependent enzymes. (PMID:26800298); Mechanism of inactivation of γ-aminobutyric acid aminotransferase by (1S,3S)-3-amino-4-difluoromethylene-1-cyclopentanoic acid (CPP-115). (PMID:25616005); Mechanism of Inactivation of GABA Aminotransferase by (E)- and (Z)-(1S,3S)-3-Amino-4-fluoromethylenyl-1-cyclopentanoic Acid. (PMID:26110556)

Catalytic residues:
- Phe217 (Phe189 in PDB 1ohv chain A, CATH 3.40.640.10): steric role
- Asp326 (Asp298 in PDB 1ohv chain A, CATH 3.40.640.10): electrostatic stabiliser
- Lys357 (Lys329 in PDB 1ohv chain A, CATH 3.40.640.10): covalent catalysis, proton shuttle (general acid/base)
- Thr381 (Thr353 in PDB 1ohv chain B, CATH 3.40.640.10): electrostatic stabiliser
